Causal activity model. Organism: Danio rerio.

1. activity of pdgfrb [PMID 35088848]
   is causally upstream of or within blood vessel remodeling [PMID 35088848]

Gene products: pdgfrb

Model: Heart regeneration and revascularization after injury enabled by pdgfrb Drer